MNXR203690: reaction in the MetaNetX namespace

Reaction: NADH + 2 H(+) + 3-demethylubiquinone-10 = 3-demethylubiquinol-10 + NAD(+)
Mass and charge balanced.
Compounds:
- NADH (MNXM10; chebi:57945), C21H27N7O14P2, charge -2, SMILES NC(=O)C1=CN([C@@H]2O[C@H](COP(=O)([O-])OP(=O)([O-])OC[C@H]3O[C@@H](N4C=NC5=C4N=CN=C5N)[C@H](O)[C@@H]3O)[C@@H](O)[C@H]2O)C=CC1
- H(+) (MNXM1; mnx:PROTON), H, charge 1, SMILES [H+]
- 3-demethylubiquinone-10 (MNXM741775; chebi:231824), C58H87O4, charge -1, SMILES COC1=C([O-])C(=O)C(C)=C(C/C=C(\C)CC/C=C(\C)CC/C=C(\C)CC/C=C(\C)CC/C=C(\C)CC/C=C(\C)CC/C=C(\C)CC/C=C(\C)CC/C=C(\C)CCC=C(C)C)C1=O
- 3-demethylubiquinol-10 (MNXM36398; chebi:64182), C58H90O4, charge 0, SMILES COC1=C(O)C(C/C=C(\C)CC/C=C(\C)CC/C=C(\C)CC/C=C(\C)CC/C=C(\C)CC/C=C(\C)CC/C=C(\C)CC/C=C(\C)CC/C=C(\C)CCC=C(C)C)=C(C)C(O)=C1O
- NAD(+) (MNXM8; chebi:57540), C21H26N7O14P2, charge -1, SMILES NC(=O)C1=CC=C[N+]([C@@H]2O[C@H](COP(=O)([O-])OP(=O)([O-])OC[C@H]3O[C@@H](N4C=NC5=C4N=CN=C5N)[C@H](O)[C@@H]3O)[C@@H](O)[C@H]2O)=C1

The same reaction in each source database:
- Rhea 83243: 3-demethylubiquinone-10 + NADH + 2 H(+) = 3-demethylubiquinol-10 + NAD(+)
